RECON1: Aminosugar Metabolism
Organism: Homo sapiens
24 reactions and 23 genes.

reaction | equation | compartment | EC | gene rule | PMID
ACGALK: N-acetylgalactosamine kinase | N-Acetyl-D-galactosamine + ATP => N-Acetyl-D-galactosamine 1-phosphate + ADP + H+ | cytosol | 2.7.1.162, 2.7.1.157 | - | -
UAGALDP: UDP-N-acetylgalactosamine diphosphorylase | N-Acetyl-D-galactosamine 1-phosphate + H+ + UTP => Diphosphate + UDP-N-acetyl-D-galactosamine | cytosol | 2.7.7.83 | - | -
UAG4Ei: UDP-N-acetylglucosamine 4-epimerase | UDP-N-acetyl-D-glucosamine <=> UDP-N-acetyl-D-galactosamine | cytosol | 5.1.3.7, 5.1.3.2 | GALE or GALE | -
ACGALK2: N-acetylgalactosamine kinase (ITP) | N-Acetyl-D-galactosamine + ITP => N-Acetyl-D-galactosamine 1-phosphate + H+ + IDP | cytosol | - | - | -
ACNAM9PL2: N-Acetylneuraminate 9-phosphate pyruvate-lyase (pyruvate-phosphorylating) | H2O + D-Mannose 6-phosphate + Phosphoenolpyruvate => 2-keto-3-deoxy-D-glycero-D-galactononic acid 9-phosphate + Phosphate | cytosol | - | NANS | -
KDNH: 2-keto-3deoxy-D-glycero-D-galactononic acid phosphohydrolase | H2O + 2-keto-3-deoxy-D-glycero-D-galactononic acid 9-phosphate => 2-keto-3-deoxy-D-glycero-D-galactononic acid + Phosphate | cytosol | - | - | -
CHTNASE | Chtn c + 2 H2O => 3 N-Acetyl-D-glucosamine | cytosol | - | CHIT1 or CHIA or MANSC1 | -
ACGAM2E: N-acetylglucosamine 2-epimerase | N-Acetyl-D-glucosamine <=> N-Acetyl-D-mannosamine | cytosol | 5.1.3.8 | RENBP | -
ACNML: N-Acetylneuraminate lyase | N-Acetylneuraminate <=> N-Acetyl-D-mannosamine + Pyruvate | cytosol | 4.1.3.3 | - | -
AMANK: N-acetyl-D-mannosamine kinase | N-Acetyl-D-mannosamine + ATP => N-Acetyl-D-mannosamine 6-phosphate + ADP + H+ | cytosol | 2.7.1.60 | GNE or NAGK | -
ACNAM9PL: N-Acetylneuraminate 9-phosphate pyruvate-lyase (pyruvate-phosphorylating) | N-Acetyl-D-mannosamine 6-phosphate + H2O + Phosphoenolpyruvate => N-Acetylneuraminate 9-phosphate + Phosphate | cytosol | 2.5.1.57 | NANS | -
ACNAMPH: N-Acetylneuraminate 9-phosphate phosphohydrolase | N-Acetylneuraminate 9-phosphate + H2O => N-Acetylneuraminate + Phosphate | cytosol | 3.1.3.29 | - | -
ACNMCT: CTP:N-acylneuraminate cytidylyltransferase | N-Acetylneuraminate + CTP => CMP-N-acetylneuraminate + Diphosphate | cytosol | 2.7.7.43 | CMAS | -
ACGAMK: N-acetylglucosamine kinase | N-Acetyl-D-glucosamine + ATP => N-Acetyl-D-glucosamine 6-phosphate + ADP + H+ | cytosol | 2.7.1.59 | NAGK | -
ACGAMPM: Phosphoacetylglucosamine mutase | N-Acetyl-D-glucosamine 6-phosphate <=> N-Acetyl-D-glucosamine 1-phosphate | cytosol | 5.4.2.3 | PGM3 | -
UAGDP: UDP-N-acetylglucosamine diphosphorylase | N-Acetyl-D-glucosamine 1-phosphate + H+ + UTP => Diphosphate + UDP-N-acetyl-D-glucosamine | cytosol | 2.7.7.23 | UAP1L1 or UAP1 | -
UAG2EMA: UDP-N-acetyl-D-glucosamine 2-epimerase (Hydrolysis) | H2O + UDP-N-acetyl-D-glucosamine => N-Acetyl-D-mannosamine + H+ + UDP | cytosol | 5.1.3.7, 5.1.3.14, 3.2.1.183 | GNE | -
AGDC: N-acetylglucosamine-6-phosphate deacetylase | N-Acetyl-D-glucosamine 6-phosphate + H2O => Acetate + D-Glucosamine 6-phosphate | cytosol | 3.5.1.25 | AMDHD2 | -
ACGAM6PS: N acetylglucosamine 6 phosphate synthase | Acetyl-CoA + D-Glucosamine 6-phosphate => N-Acetyl-D-glucosamine 6-phosphate + CoA + H+ | cytosol | 2.3.1.4 | GNPNAT1 | -
G6PDA: Glucosamine-6-phosphate deaminase | D-Glucosamine 6-phosphate + H2O => D-Fructose 6-phosphate + Ammonium | cytosol | 3.5.99.6 | GNPDA1 or GNPDA2 | -
GF6PTA: Glutamine-fructose-6-phosphate transaminase | D-Fructose 6-phosphate + L-Glutamine => D-Glucosamine 6-phosphate + L-Glutamate | cytosol | 2.6.1.16 | GFPT2 or GFPT1 | -
CHTNASEe: Chitinase, extracellular | Chtn c + 2 H2O => 3 N-Acetyl-D-glucosamine | extracellular space | - | CHIA | -
CMPSASn: CMP sialic acid synthase, nuclear | N-Acetylneuraminate + CTP => CMP-N-acetylneuraminate + Diphosphate | nucleus | 2.7.7.43 | CMAS | -
HEX10: Hexokinase (D-glucosamine:ATP) | ATP + D-Glucosamine => ADP + D-Glucosamine 6-phosphate + H+ | cytosol | 2.7.1.1, 2.7.1.8 | HK1 or GCK or HK1 or HK1 or HK3 or HK1 or GCK or HKDC1 or HK2 or HK1 or GCK | -

Genes: RENBP, GNPNAT1, NAGK, PGM3, NANS, AMDHD2, GNE, CHIT1, CHIA, MANSC1, CMAS, GFPT2, GFPT1, GNPDA1, GNPDA2, HK1, GCK, HK3, HKDC1, HK2, GALE, UAP1L1, UAP1